beta-Naphthoflavone
Fundulus heteroclitus, Comparative Toxicogenomics Database, MeSH D019324

Beta-Naphthoflavone results in increased expression of mRNA:
- AHR2, AHRR, CYP1A (PMID 14551997)

Beta-Naphthoflavone results in increased activity of protein:
- CYP1A (PMID 12075112)
- CYP1A1 (PMID 11222875)

Interactions in context:
- beta-Naphthoflavone binds to and results in increased activity of AHR protein (PMID 14551997)
- AHR2 protein affects the susceptibility to beta-Naphthoflavone (PMID 20605646)
- 2-anthramine inhibits the reaction [beta-Naphthoflavone results in increased activity of CYP1A protein] (PMID 15579409)
- alpha-naphthoflavone inhibits the reaction [beta-Naphthoflavone results in increased activity of CYP1A protein] (PMID 15579409)
- [beta-Naphthoflavone co-treated with carbazole] results in decreased activity of CYP1A protein (PMID 16268154)
- [beta-Naphthoflavone co-treated with dibenzothiophene] results in decreased activity of CYP1A protein (PMID 16268154)
- fluoranthene inhibits the reaction [beta-Naphthoflavone results in increased activity of CYP1A protein] (PMID 15579409)
- Piperonyl Butoxide inhibits the reaction [beta-Naphthoflavone results in increased activity of CYP1A protein] (PMID 15579409)
